SLC22A17: pathway-derived functional interactions
Reactome functional interaction network. Organism: Homo sapiens.

- SLC22A17 acts on [catalysis, same complex, shared input] LCN2.